fenarimol
Chrysemys picta, Comparative Toxicogenomics Database, MeSH C033789

Interactions in context:
- fenarimol inhibits the reaction [[6-fluorotestosterone co-treated with Norgestrel] binds to and results in increased activity of AR protein] (PMID 33049310)
- fenarimol binds to and results in increased activity of ESR1 protein (PMID 33049310)
- fenarimol binds to and results in decreased activity of THRA protein (PMID 33049310)
